Toll Pathway of Drosophila Signaling Pathway (SBML model, repository sybila/biodivine-boolean-models)

Publication: PMID 23868318

A limited number of signalling pathways are involved in the specification of cell fate during the development of all animals. Several of these pathways were originally identified in Drosophila. To clarify their roles, and possible cross-talk, we have built a logical model for the nine key signalling pathways recurrently used in metazoan development. In each case, we considered the associated ligands, receptors, signal transducers, modulators, and transcription factors reported in the literature. Implemented using the logical modelling software GINsim, the resulting models qualitatively recapitulate the main characteristics of each pathway, in wild type as well as in various mutant situations (e.g. loss-of-function or gain-of-function). These models constitute pluggable modules that can be used to assemble comprehensive models of complex developmental processes. Moreover, these models of Drosophila pathways could serve as scaffolds for more complicated models of orthologous mammalian pathways. Comprehensive model annotations and GINsim files are provided for each of the nine considered pathways.

Compartments: extracellular; cytosol

Species
- Nec: symbol S_4; in extracellular; fixed. necrotic (Nec) gene codes for the serine protease inhibitor (Serpin) SPN43Ac UniProt ID: Q6V6F8 Gene Name: nec
- Slmb: symbol S_6; in extracellular; fixed. F-box protein Supernumary limbs (SLMB) UniProt ID: Q9VDE3 Gene Name: slmb Gene ID: 42504
- Dif: symbol S_1; in cytosol; initial 0; levels 0-1. dorsal-related immune responsive gene UniProt ID: P98149 Gene Name: Dif Gene ID: 35
- Cactus: symbol S_2; in cytosol; initial 0; levels 0-1. a IkB factor Cactus UniProt ID: Q03017 Gene Name: cact Gene ID: 34969
- Toll: symbol S_3; in cytosol; initial 0; levels 0-1. Drosophila Toll receptor family Gene Name: TI Gene ID: 43222
- MyD88: symbol S_5; in cytosol; initial 0; levels 0-1. adaptor protein UniProt ID: Q7K105
- Dorsal: symbol S_7; in cytosol; initial 0; levels 0-1. embryonic polarity proteindorsal
- Spz: symbol S_8; in cytosol; initial 0; levels 0-1. Protein spaetzle of the Toll pathway ligand UniProt ID: P48607
- Tube: symbol S_9; in cytosol; initial 0; levels 0-1. Tube adaptor protein UniProt ID: P22812 Gene Name: tub Gene ID: 40554
- Pelle: symbol S_10; in cytosol; initial 0; levels 0-1. Pelle is a serine, threonine kinase. UniProt ID: Q05652 Gene Name: pll Gene ID: 432
- Targets: symbol S_11; in cytosol; initial 0; levels 0-1. Target nodes from the paper [1]

Logical rules
- Dif: level 1 if not (S_2 = 1); otherwise 0
   inputs: Cactus (inhibits)
   Cactus inhibits Dif [1, 2, 3].
- Cactus: level 1 if not (S_10 = 1 and S_6 = 1); otherwise 0
   inputs: Slmb (activates), Pelle (inhibits)
   Pelle and Slmb inhibit Cactus [1, 2, 3].
- Toll: level 1 if S_8 = 1; otherwise 0
   inputs: Spz (activates)
   Spz activates Toll [1]
- MyD88: level 1 if S_3 = 1; otherwise 0
   inputs: Toll (activates)
   Toll activates MyD88 [1, 2, 3, 4].
- Dorsal: level 1 if not (S_2 = 1); otherwise 0
   inputs: Cactus (inhibits)
   Cactus inhibits Dorsal [1]
- Spz: level 1 if not (S_4 = 1); otherwise 0
   inputs: Nec (inhibits)
   Nec inhibits Spz [1]
- Tube: level 1 if S_5 = 1; otherwise 0
   inputs: MyD88 (activates)
   MyD88 positively regulates Tube [1]
- Pelle: level 1 if S_9 = 1; otherwise 0
   inputs: Tube (activates)
   Tube activates Pelle [1, 2, 3].
- Targets: level 1 if S_1 = 1 or S_7 = 1; otherwise 0
   inputs: Dorsal (activates), Dif (activates)
   Dif activates the Target nodes [1]. Dorsal activates the Target nodes [1]